EC 6.2.1.28: 3alpha,7alpha-Dihydroxy-5beta-cholestanate-CoA ligase (BRENDA)
Reaction: ATP + (25R)-3alpha,7alpha-dihydroxy-5beta-cholestan-26-oate + CoA = AMP + diphosphate + (25R)-3alpha,7alpha-dihydroxy-5beta-cholestanoyl-CoA
Class: Ligases > Forming carbon-sulfur bonds > Acid-thiol ligases
Synonyms: Synthetase, 3alpha,7alpha-dihydroxy-5beta-cholestanoyl coenzyme A, DHCA-CoA ligase
BRENDA pathways: bile acid biosynthesis, neutral pathway
KEGG pathways: Primary bile acid biosynthesis
MetaCyc pathways: bile acid biosynthesis, neutral pathway

Prydz, K.; Kase, B.F.; Bjoerkhem, I.; Pedersen, J.I. Subcellular localization of 3alpha,7alpha-dihydroxy- and 3alpha,7alpha,12alpha-trihydroxy-5beta-cholastanoyl-coenzyme A ligase(s) in rat liver (1988), J. Lipid Res., 29, 997-1004.
Organisms: Rattus norvegicus
Natural substrates and products: ATP + 3alpha,7alpha-dihydroxy-5beta-cholestanate + CoA -> ?
Substrates and products: ATP + 3alpha,7alpha-dihydroxy-5beta-cholestanate + CoA -> AMP + diphosphate + 3alpha,7alpha-dihydroxy-5beta-cholestanoyl-CoA
Specific activity: 0.0015 µmol/min/mg (activity of microsomal fraction)
Localisation: endoplasmic reticulum
Source tissue: liver